RLN1 (Homo sapiens): relations recorded in Comparative Toxicogenomics Database
Pathway Commons computed the links between genes from records about chemicals. Many just mean that two genes share a chemical or a treatment in the cited papers.

RLN1 is affected by 17beta-estradiol [PMID 19416221]; 2,3,7,8-tetrachlorodibenzodioxine [PMID 19416221]; atrazine [PMID 27431321]; benzo[a]pyrene [PMID 27901495]; bisphenol A [PMID 31601247]; calcitriol [PMID 21592394]; entinostat [PMID 27188386]; fulvestrant [PMID 31601247]; hydrogen peroxide [PMID 18951874]; levonorgestrel [PMID 19074003]; propazine [PMID 27431321]; silicon dioxide [PMID 25895662]; simazine [PMID 27431321]; sodium arsenite [PMID 24570342]; terbutylazine [PMID 27431321]; testosterone [PMID 21592394]; testosterone undecanoate [PMID 19074003]; trichostatin A [PMID 24935251]; vorinostat [PMID 27188386].
RLN1 is in a complex with RXFP1.